D-ribose degradation in Yersinia pestis bv. Antiqua (strain Nepal516)

Class: Carbohydrate metabolism

Sub-pathway: D-ribose 5-phosphate from beta-D-ribopyranose
Step 1 of 2: D-ribose pyranase, gene rbsD (YPN_0007), UniProt Q1CNU0, EC 5.4.99.62
  beta-D-ribopyranose = beta-D-ribofuranose [RHEA:25432]
  Location: Cytoplasm
  Function: Catalyzes the interconversion of beta-pyran and beta-furan forms of D-ribose.
  Evidence for the pathway: by sequence model
